Organism: Saccharomyces cerevisiae S288C
EC: 2.7.1.24

Function:
Catalyzes the phosphorylation of the 3'-hydroxyl group of dephosphocoenzyme A to form coenzyme A.

Reactions catalysed:
Dephospho-CoA + Adenosine triphosphate => Hydrogen Ion + Adenosine diphosphate + Coenzyme A

Enzyme or complex: dephospho-CoA kinase (Dephospho-CoA kinase CAB5, CAB5, UniProt Q03941)